abscisic acid degradation by glucosylation (MetaCyc pathway)

4 reactions in ModelSEED biochemistry, ordered through shared intermediates.

1. UDP-glucose + (-)-ABA <=> UDP + Abscisic acid glucose ester
  UDP-D-glucose:abscisate beta-D-glucosyltransferase, rxn07406; EC 2.4.1.263; dG'0 2.7 +/- 0.7 kcal/mol (eQuilibrator)
2. H2O + Abscisic acid glucose ester => D-Glucose + H+ + (-)-ABA
  beta-D-glucopyranosyl abscisate glucohydrolase, rxn16569; EC 3.2.1.175; dG'0 -7.3 +/- 0.7 kcal/mol (eQuilibrator)
3. (-)-ABA + UDP-GLUCOSE <=> UDP + Abscisic acid glucose ester
  abscisate beta-glucosyltransferase, rxn24655; EC 2.4.1.263; dG'0 2.0 +/- 0.6 kcal/mol (eQuilibrator)
4. H2O + Abscisic acid glucose ester => H+ + beta-D-Glucose + (-)-ABA
  beta-D-glucopyranosyl abscisate glucohydrolase, rxn16570; EC 3.2.1.175; dG'0 -7.2 +/- 0.6 kcal/mol (eQuilibrator)

Classes: Abscisic Acid Degradation; Sesquiterpenoid Degradation; Plant Hormone Degradation; Interconversions; Hormone Degradation; Terpenoid Degradation; Activation/Inactivation/Interconversion; Secondary Metabolite Degradation; Degradation/Utilization/Assimilation